Curated chemical-gene interactions, Comparative Toxicogenomics Database
Organism: Galleria mellonella

The compound results in decreased activity of protein:
- ACHE, GPT (PMID 15889724)

The compound results in increased activity of protein:
- GPT (PMID 15889724)

Compound: Parathion (MeSH D010278)
